ModelSEED biochemistry: EC 1.4.99

17 reactions.

H2O + Phenethylamine + Acceptor <=> NH3 + H+ + alpha-Tolualdehyde + Donor-H2
  RXN-11510.c, rxn21898; EC 1.4.99.-; MetaCyc RXN-11510; not balanced as written (CPDFORMERROR)
H2O + Phenethylamine + Acceptor <=> NH3 + H+ + alpha-Tolualdehyde + Donor-H2
  RXN-11510.p, rxn21899; EC 1.4.99.-; MetaCyc RXN-11510; not balanced as written (CPDFORMERROR); obsolete duplicate of rxn21898
H2O + D-Arginine + Acceptor <=> NH3 + 2-Oxo-5-guanidinopentanoate + Donor-H2
  D-arginine dehydrogenase, rxn24307; EC 1.4.99.-, 1.4.99.6; MetaCyc RXN-7563; not balanced as written (CPDFORMERROR)
H2O + Tyramine + Acceptor <=> NH3 + 4-Hydroxyphenylacetaldehyde + Donor-H2
  tyramine dehydrogenase, rxn42786; EC 1.4.99.-; MetaCyc RXN-15198; not balanced as written (CPDFORMERROR)
H2O + alpha-Amino acid + A <=> NH3 + AH2 + 2-Oxo acid
  D-Amino-acid:(acceptor) oxidoreductase (deaminating), rxn05980; EC 1.4.99.1; KEGG R01342; not balanced as written (MI:H:-2/N:-1/R:-1)
H2O + D-Phenylalanine + A <=> NH3 + Phenylpyruvate + AH2
  D-phenylalanine:acceptor oxidoreductase (deaminating), rxn05991; EC 1.4.99.1; KEGG R01374; also called D-phenylalanine:(acceptor) oxidoreductase (deaminating); not balanced as written (MI:H:-2/N:-1/R:-1)
H2O + A + D-Amino acid <=> NH3 + AH2 + 2-Oxo acid
  D-amino-acid:(acceptor) oxidoreductase (deaminating), rxn07196; EC 1.4.99.1; KEGG R07166; not balanced as written (MI:H:-2/N:-1/R:-1)
H2O + FAD + D-Alanine <=> NH3 + Pyruvate + FADH2
  D-Amino acid dehydrogenase, rxn08291; EC 1.4.99.1; BiGG DAAD; also called D-Aminoaciddehydrogenase; d-alanine dehydrogenase
H2O + Acceptor + D-Amino-Acids <=> NH3 + H+ + 2-Oxo-carboxylates + Donor-H2
  D-amino-acid:(acceptor) oxidoreductase (deaminating), rxn19383; EC 1.4.99.1; MetaCyc DAADEHYDROG-RXN; also called D-amino-acid dehydrogenase; D-amino-acid:acceptor oxidoreductase (deaminating); not balanced as written (CPDFORMERROR)
H2O + Taurine + A <=> NH3 + Sulfoacetaldehyde + AH2
  taurine:(acceptor) oxidoreductase (deaminating), rxn07197; EC 1.4.99.2; KEGG R07167; not balanced as written (MI:H:-2/N:-1/R:-1)
H2O + Taurine + Acceptor <=> NH3 + H+ + Sulfoacetaldehyde + Donor-H2
  taurine:acceptor oxidoreductase (deaminating), rxn27274; EC 1.4.99.2; MetaCyc TAURINE-DEHYDROGENASE-RXN; also called taurine dehydrogenase; taurine:(acceptor) oxidoreductase (deaminating); not balanced as written (CPDFORMERROR)
H2O + Taurine + Acceptor <=> NH3 + H+ + Sulfoacetaldehyde + Donor-H2
  taurine:acceptor oxidoreductase (deaminating), rxn27275; EC 1.4.99.2; MetaCyc TAURINE-DEHYDROGENASE-RXN; also called taurine dehydrogenase; taurine:(acceptor) oxidoreductase (deaminating); not balanced as written (CPDFORMERROR); obsolete duplicate of rxn27274
H2O + Methanamine <=> NH3 + Formaldehyde + 2 H+
  Methylamine:(acceptor) oxidoreductase (deaminating), rxn00431; EC 1.4.99.3; not balanced as written (CI:2)
H2O + A + RCH2NH2 <=> NH3 + AH2 + RCHO
  RCH2NH2:acceptor oxidoreductase (deaminating), rxn06057; EC 1.4.99.4; KEGG R01854; also called RCH2NH2:(acceptor) oxidoreductase (deaminating); aralkylamine:acceptor oxidoreductase (deaminating); not balanced as written (MI:H:-2/N:-1/R:-1)
Glycine + 2 A <=> CO2 + HCN + 2 AH2
  glycine:acceptor oxidoreductase (cyanide-forming), rxn06951; EC 1.4.99.5; KEGG R00374, R05704; also called glycine:acceptor oxidoreductase (hydrogen-cyanide-forming); not balanced as written (MI:H:-4/N:-2/R:-2)
Glycine + 2 A <=> CO2 + HCN + 2 AH2
  glycine:acceptor oxidoreductase (hydrogen-cyanide-forming), rxn15549; EC 1.4.99.5; KEGG R00374, R05704; also called glycine:acceptor oxidoreductase (cyanide-forming); not balanced as written (MI:H:-4/N:-2/R:-2); obsolete duplicate of rxn06951
Glycine + 2 Acceptor <=> CO2 + HCN + 2 Donor-H2
  hydrogen cyanide synthase, rxn17241; EC 1.4.99.5; MetaCyc 1.4.99.5-RXN; also called HCN synthase; glycine dehydrogenase (cyanide-forming); glycine:acceptor oxidoreductase (hydrogen-cyanide-forming); not balanced as written (CPDFORMERROR)